NR1I2 protein (gene NR1I2, UniProt A2VDU4, BMDBP02318)

Organism: Bos taurus
Type: enzyme
General function: Involved in protein binding

Associated metabolites
Zinc